prenyl-diphosphate phosphatase
Rhea reaction RHEA:70507

Enzyme classification: EC 3.6.1.76, prenyl-diphosphate phosphatase
Equation: dimethylallyl diphosphate + H2O = dimethylallyl phosphate + phosphate + H(+)
Left side:
- dimethylallyl diphosphate [prenyl diphosphate(3−)]: CHEBI:57623; formula C5H9O7P2, charge -3; SMILES CC(C)=CCOP(=O)([O-])OP(=O)([O-])[O-]
- H2O [water]: CHEBI:15377; formula H2O, charge 0; SMILES O
Right side:
- dimethylallyl phosphate [prenyl phosphate(2−)]: CHEBI:88052; formula C5H9O4P, charge -2; SMILES CC(C)=CCOP(=O)([O-])[O-]
- phosphate [hydrogenphosphate]: CHEBI:43474; formula HO4P, charge -2; SMILES O=P([O-])([O-])O
- H(+) [hydron]: CHEBI:15378; formula H, charge 1; SMILES [H+]
Reaction SMILES (left to right): CC(C)=CCOP(=O)([O-])OP(=O)([O-])[O-].[H]O[H]>>CC(C)=CCOP(=O)([O-])[O-].O=P([O-])([O-])O.[H+]
Status: approved, chemically balanced.
Cross-references: EcoCyc RXN0-7309; MetaCyc RXN0-7309; KEGG R12896

Enzymes curated in Swiss-Prot (7 proteins, 5 organisms):
- Homo sapiens (Human): NUDT18, 8-oxo-dGDP phosphatase NUDT18 (Q6ZVK8; physiological direction left-to-right; experimental; PMID:38944687); NUDT15, Nucleotide triphosphate diphosphatase NUDT15 (Q9NV35; physiological direction left-to-right; experimental; PMID:38944687)
- Methanosarcina mazei (strain ATCC BAA-159 / DSM 3647 / Goe1 / Go1 / JCM 11833 / OCM 88) (Methanosarcina frisia): MM_2582, Prenyl-diphosphate phosphatase (Q8PTX6; physiological direction left-to-right; experimental; PMID:34864834)
- Danio rerio (Zebrafish) (Brachydanio rerio): nudt18, 8-oxo-dGDP phosphatase NUDT18 (Q568Q0; physiological direction left-to-right; by similarity)
- Mus musculus (Mouse): Nudt18, 8-oxo-dGDP phosphatase NUDT18 (Q3U2V3; physiological direction left-to-right; by similarity); Nudt15, Nucleotide triphosphate diphosphatase NUDT15 (Q8BG93; physiological direction left-to-right; by similarity)
- Rattus norvegicus (Rat): Nudt18, 8-oxo-dGDP phosphatase NUDT18 (Q641Y7; physiological direction left-to-right; by similarity)

Literature: PMID:38944687, PMID:34864834
